# methylamine:coenzyme M methyltransferase
KEGG reaction R09998

## Equation
Methylamine + Coenzyme M <=> Ammonia + 2-(Methylthio)ethanesulfonate

## Compounds
- Ammonia (C00014, NH3)
- Methylamine (C00218, CH5N)
- Coenzyme M (C03576, C2H6O3S2)
- 2-(Methylthio)ethanesulfonate (C03920, C3H8O3S2)

## Substrate-product pairs
- Coenzyme M / 2-(Methylthio)ethanesulfonate (RC00035)
- Methylamine / 2-(Methylthio)ethanesulfonate (RC02985)

## Pathways
- Methane metabolism (map00680)
- Metabolic pathways (map01100)
- Microbial metabolism in diverse environments (map01120)
- Carbon metabolism (map01200)

## Modules
- Methanogenesis, methylamine/dimethylamine/trimethylamine => methane (M00563)

## Enzymes
- [methyl-Co(III) methylamine-specific corrinoid protein]---coenzyme M methyltransferase (EC 2.1.1.247)
- methylamine---corrinoid protein Co-methyltransferase (EC 2.1.1.248)

## Orthologs
- [methyl-Co(III) methylamine-specific corrinoid protein]:coenzyme M methyltransferase (mtbA, K14082)
- methylamine---corrinoid protein Co-methyltransferase (mtmB, K16176)
- monomethylamine corrinoid protein (mtmC, K16177)

## Comment
- two-step reaction (see R10014+R10000)
